MIBiG BGC0002133: group 1 methanobactin

Organism: Methylosinus sp. LW3 (NCBI taxon 107635)
Biosynthetic class: ribosomal, RiPP
Locus: NZ_AZUO01000002.1, positions 68380-79542
Annotation: completeness unknown, quality questionable.

Compounds
- group 1 methanobactin: SMILES CSCC[C@H](NC(=O)[C@@H]1CSSC[C@H](NC(=O)[C@H](CO)NC(=O)CNC(=O)SC2=C(O)[NH]C(C(=O)OC(C)C)=N2)C(=O)N[C@@H](CC2=CC=C(O)C=C2)C(=O)N2CCCC2C2=NC(O)=C([NH]2)C(=S)N[C@@H](CO)C(=O)N1)C(=O)O; database ids npatlas:NPA033449

Genes, in cluster order
- METLW3_RS26010 (WP_134188209.1): hypothetical protein
- METLW3_RS0120530 (WP_024881679.1): sigma-70 family RNA polymerase sigma factor. predicted role: regulatory
- METLW3_RS0120535 (WP_245267459.1): FecR family protein
- METLW3_RS0120540 (WP_024881681.1): TonB-dependent receptor. predicted role: transport
- METLW3_RS0120545 (WP_024881682.1): metallo-mystery pair system four-Cys motif protein
- mbnA (METLW3_RS28905, WP_161912153.1): methanobactin
- mbnB (METLW3_RS0120550, WP_024881683.1): methanobactin biosynthesis cassette protein MbnB. predicted role: biosynthetic; domains DUF692
- mbnC (METLW3_RS0120555, WP_024881684.1): methanobactin biosynthesis cassette protein MbnC. predicted role: biosynthetic; domains MbnC
- METLW3_RS0120560 (WP_024881685.1): hypothetical protein. predicted role: transport
- METLW3_RS0120565 (WP_024881686.1): FAD-dependent monooxygenase. predicted role: biosynthetic, additional

References: PMID 34510894, doi:10.1021/acs.biochem.1c00443